Organism: Mus musculus
Source: CORUM
Cell line: striatal extracts
Purification: coimmunoprecipitation
Reference: PMID 18191226

Subunits (3):
- Akt1 (Akt serine/threonine kinase 1): RAC-alpha serine/threonine-protein kinase
- Arrb2 (arrestin, beta 2): Beta-arrestin-2
- Ppp2ca (protein phosphatase 2 (formerly 2A), catalytic subunit, alpha isoform): Serine/threonine-protein phosphatase 2A catalytic subunit alpha isoform

Complex: Arrb2-Akt-Ppp2ca complex
The formation of the Akt:bArr2:PP2A signaling complex normally promotes Akt dephosphorylation (PMID: 16051150).Lithium treatment shifts this equilibrium toward the activated state by destabilization of the complex , thereby resulting in increased phosphorylation/inactivation of GSK3-beta.bArr2 scaffolds Akt and PP2A in response to stimulation of GPCRs, such as the dopamine D2 receptor.
Functions: protein kinase B signaling; G-protein coupled receptor signaling pathway
